Zfp57 (MGI:MGI:99204)
GO-CAM causal activity model. Organism: Mus musculus.

Annotated activities:
- Zfp57 has DNA binding [direct assay: PMID 22495301]
- Zfp57 acts causally upstream of or within epigenetic programming in the zygotic pronuclei [mutant phenotype: PMID 33500348]
- Zfp57 acts causally upstream of or within genomic imprinting [mutant phenotype: PMID 33500348]
- Zfp57 acts causally upstream of or within autosome genomic imprinting [mutant phenotype: PMID 33500348]
- Zfp57 acts causally upstream of or within negative regulation of transcription by RNA polymerase II [direct assay: PMID 15070898]
Other statements:
- Zfp57 (located in heterochromatin (part of myelinating Schwann cell)) [direct assay: PMID 15070898]
- Zfp57 (located in nucleus) [direct assay: PMID 8120052]